TRPC4AP
Type: protein
Organism: Homo sapiens
Identifier: Q8TEL6
Protein name: Short transient receptor potential channel 4-associated protein

Targets:
- TRPC4AP up-regulates the activity of Cullin4-RBX1-DDB1 (complex) by binding. PMID 20551172
- TRPC4AP destabilizes MYC by binding. PMID 20551172